A compound

Properties:
- Formula: C11H20O2
- Exact mass: 184.1463
- Mol weight: 184.27

Classification:
- Lipids > FA  Fatty acyls > FA01 Fatty Acids and Conjugates > FA0103 Unsaturated fatty acids > Monounsaturated fatty acids

The compound described above: Undecylenic acid
KEGG compound C13910
Also called: Undecenoic acid; 10-Undecenoic acid; Undec-10-enoic acid

Comment:
- Same as: D02159

Cross-references:
- CAS: 112-38-9
- PubChem: 854155
- ChEBI: 35045
- LIPIDMAPS: LMFA01030036
- J-GLOBAL: J5.125J
